MNXR171290: reaction in the MetaNetX namespace

Reaction: H(+) (MNXM1) + 4-O-beta-D-glucopyranosyl-D-gluconate (MNXM59651) = D-cellobiono-1,5-lactone (MNXM2353) + H2O (WATER)
Mass and charge balanced.
Compounds:
- H(+) (MNXM1; mnx:PROTON), H, charge 1, SMILES [H+]
- 4-O-beta-D-glucopyranosyl-D-gluconate (MNXM59651; chebi:76825), C12H21O12, charge -1, SMILES O=C([O-])[C@H](O)[C@@H](O)[C@H](O[C@@H]1O[C@H](CO)[C@@H](O)[C@H](O)[C@H]1O)[C@H](O)CO
- D-cellobiono-1,5-lactone (MNXM2353; chebi:17863), C12H20O11, charge 0, SMILES O=C1O[C@H](CO)[C@@H](O[C@@H]2O[C@H](CO)[C@@H](O)[C@H](O)[C@H]2O)[C@H](O)[C@H]1O
- H2O (WATER; mnx:WATER), H2O, charge 0, SMILES [H]O[H]

The same reaction in each source database:
- Rhea 59320: D-cellobiono-1,5-lactone + H2O = 4-O-beta-D-glucopyranosyl-D-gluconate + H(+)
